Organism: Homo sapiens
Source: UniProt keyword, keyword

Members (4718):
113, 2, A1BG, A2M, A2ML1, A3GALT2, A4GALT, A4GNT, A6NDX4, AADAC, AADACL4, ABCA1, ABCA12, ABCA2, ABCA3, ABCA4, ABCA5, ABCA6, ABCA7, ABCA8, ABCA9, ABCB1, ABCB11, ABCB4, ABCB5, ABCB6, ABCC1, ABCC11, ABCC12, ABCC2, ABCC3, ABCC4, ABCC5, ABCC6, ABCC8, ABCC9, ABCD1, ABCD2, ABCD3, ABCG2, ABCG4, ABCG5, ABCG8, ABHD1, ABHD12, ABHD13, ABHD14A, ABHD18, ABHD2, ABI3BP
ABO, ACAN, ACE, ACE2, ACER2, ACHE, ACKR1, ACKR2, ACKR3, ACKR4, ACP2, ACP3, ACP4, ACP5, ACP7, ACR, ACRV1, ACSL1, ACVR1, ACVR1B, ACVR2A, ACVR2B, ACVRL1, ADA2, ADAM10, ADAM11, ADAM12, ADAM15, ADAM17, ADAM18, ADAM19, ADAM2, ADAM20, ADAM21, ADAM22, ADAM23, ADAM28, ADAM29, ADAM30, ADAM32, ADAM33, ADAM7, ADAM8, ADAM9, ADAMDEC1, ADAMTS1, ADAMTS10, ADAMTS12, ADAMTS13, ADAMTS14
ADAMTS15, ADAMTS16, ADAMTS17, ADAMTS18, ADAMTS19, ADAMTS2, ADAMTS20, ADAMTS3, ADAMTS4, ADAMTS5, ADAMTS6, ADAMTS7, ADAMTS8, ADAMTS9, ADAMTSL1, ADAMTSL2, ADAMTSL3, ADAMTSL4, ADAMTSL5, ADCY1, ADCY2, ADCY3, ADCY4, ADCY5, ADCY6, ADCY7, ADCY8, ADCY9, ADCYAP1R1, ADGRA1, ADGRA2, ADGRA3, ADGRB1, ADGRB2, ADGRB3, ADGRD1, ADGRD2, ADGRE1, ADGRE2, ADGRE3, ADGRE4P, ADGRE5, ADGRF1, ADGRF2P, ADGRF3, ADGRF4, ADGRF5, ADGRG1, ADGRG2, ADGRG3
ADGRG4, ADGRG5, ADGRG6, ADGRG7, ADGRL1, ADGRL2, ADGRL3, ADGRL4, ADIPOQ, ADORA1, ADORA2A, ADORA2B, ADORA3, ADRA1A, ADRA1B, ADRA1D, ADRA2A, ADRA2C, ADRB1, ADRB2, ADRB3, AEBP1, AFM, AFP, AGA, AGER, AGFG1, AGRN, AGT, AGTR1, AGTR2, AHSG, AKT1, AKT2, AKT3, ALB, ALCAM, ALG6, ALG9, ALK, ALPG, ALPI, ALPL, ALPP, AMBN, AMBP, AMH, AMHR2, AMIGO1, AMIGO2
AMIGO3, AMN, AMTN, AMY1A, AMY1B, AMY1C, AMY2A, ANGPT1, ANGPT2, ANGPT4, ANGPTL1, ANGPTL2, ANGPTL3, ANGPTL4, ANGPTL5, ANGPTL6, ANGPTL7, ANO1, ANO2, ANO3, ANO4, ANO5, ANO6, ANO7, ANO9, ANOS1, ANPEP, ANTXR1, ANTXR2, AOAH, AOC1, AOC2, AOC3, APCDD1, APCDD1L, APCS, APELA, APLNR, APLP1, APLP2, APMAP, APOA1, APOA2, APOB, APOC2, APOC3, APOC4, APOD, APOE, APOF
APOH, APOL1, APOM, APOO, APP, AQP1, AQP10, AQP2, AQP3, AQP4, AQP5, AQP8, AREG, ARMH4, ARSA, ARSB, ARSD, ARSF, ARSG, ARSI, ARSJ, ARSK, ARSL, ART1, ART3, ART4, ART5, ARTN, ASAH1, ASAH2, ASGR1, ASGR2, ASIC1, ASIC2, ASIC3, ASIC4, ASIC5, ASIP, ASPH, ASPHD2, ASPN, ASPRV1, ASTN1, ASTN2, ATF6, ATF6B, ATG4B, ATG9A, ATP13A1, ATP13A2
ATP13A5, ATP1B1, ATP1B2, ATP1B3, ATP4B, ATP5F1A, ATP5F1B, ATP6AP1, ATP6V0A1, ATP6V0A2, ATP6V0E1, ATP6V0E2, ATP7A, ATRAID, ATRN, ATRNL1, AVP, AVPR1A, AVPR1B, AVPR2, AXL, AZGP1, AZU1, B2M, B3GALNT1, B3GALNT2, B3GALT1, B3GALT2, B3GALT4, B3GALT5, B3GALT6, B3GALT9, B3GAT1, B3GAT2, B3GAT3, B3GLCT, B3GNT2, B3GNT3, B3GNT4, B3GNT5, B3GNT6, B3GNT7, B3GNT8, B4GALNT1, B4GALNT4, B4GALT1, B4GALT2, B4GALT3, B4GALT4, B4GALT5
B4GALT6, B4GALT7, B4GAT1, BACE1, BACE2, BAMBI, BCAM, BCAN, BCHE, BDH1, BDKRB1, BDKRB2, BDNF, BFAR, BGN, BLTP2, BMP1, BMP10, BMP15, BMP2, BMP3, BMP4, BMP5, BMP6, BMP7, BMP8A, BMP8B, BMPER, BMPR1A, BMPR2, BOC, BPGM, BPI, BPIFA1, BPIFA2, BPIFA3, BPIFB1, BPIFB2, BPIFB3, BPIFB4, BPIFB6, BPIFC, BPNT2, BRICD5, BRINP1, BRINP2, BRINP3, BRS3, BSCL2, BSG
BSN, BSPH1, BST1, BST2, BTBD17, BTC, BTD, BTLA, BTN1A1, BTN2A1, BTN2A2, BTN2A3P, BTN3A1, BTN3A2, BTN3A3, BTNL10P, BTNL2, BTNL8, BTNL9, C11orf24, C11orf87, C16orf54, C16orf89, C17orf99, C1GALT1C1L, C1QA, C1QB, C1QC, C1QTNF1, C1QTNF12, C1QTNF3, C1QTNF6, C1QTNF9, C1R, C1RL, C1S, C1orf159, C1orf210, C2, C20orf204, C3, C3AR1, C3orf80, C4A, C4B, C4BPA, C4BPB, C5, C5AR1, C5AR2
C6, C6orf120, C6orf89, C7, C8A, C8B, C9, CA11, CA12, CA14, CA4, CA6, CA9, CACHD1, CACNA1A, CACNA1B, CACNA1C, CACNA1D, CACNA1E, CACNA1F, CACNA1G, CACNA1H, CACNA1I, CACNA1S, CACNA2D1, CACNA2D2, CACNA2D3, CACNA2D4, CACNG1, CACNG2, CACNG4, CADM1, CADM2, CADM3, CADM4, CALCR, CALCRL, CALHM1, CALHM3, CALR, CALR3, CALU, CALY, CAMK4, CANT1, CAPRIN1, CASD1, CASQ1, CASQ2, CASR
CATSPERB, CATSPERD, CATSPERE, CATSPERG, CBARP, CBLIF, CBLN1, CBLN2, CBLN3, CBLN4, CCBE1, CCDC126, CCDC134, CCDC3, CCDC47, CCK, CCKAR, CCKBR, CCL1, CCL11, CCL14, CCL2, CCL24, CCL28, CCL5, CCL7, CCN2, CCN3, CCN4, CCN6, CCR1, CCR2, CCR4, CCR5, CCR6, CCR7, CCR9, CCRL2, CD101, CD109, CD14, CD151, CD160, CD163, CD163L1, CD164, CD164L2, CD177, CD180, CD19
CD1A, CD1B, CD1C, CD1D, CD1E, CD2, CD200, CD200R1, CD200R1L, CD207, CD209, CD22, CD226, CD24, CD244, CD248, CD27, CD274, CD276, CD28, CD300A, CD300C, CD300E, CD300H, CD300LD, CD300LD-AS1, CD300LF, CD300LG, CD302, CD320, CD33, CD34, CD36, CD37, CD38, CD3D, CD3G, CD4, CD40, CD40LG, CD44, CD46, CD47, CD48, CD5, CD52, CD53, CD55, CD58, CD59
CD5L, CD6, CD63, CD68, CD69, CD7, CD70, CD72, CD74, CD79A, CD79B, CD80, CD82, CD83, CD84, CD86, CD8A, CD8B, CD8B2, CD9, CD93, CD96, CD99, CD99L2, CDC42, CDCP1, CDCP2, CDH1, CDH10, CDH11, CDH12, CDH13, CDH15, CDH16, CDH17, CDH18, CDH19, CDH2, CDH20, CDH22, CDH23, CDH24, CDH26, CDH3, CDH4, CDH5, CDH6, CDH7, CDH8, CDH9
CDHR1, CDHR2, CDHR3, CDHR4, CDHR5, CDON, CDSN, CEACAM1, CEACAM16, CEACAM18, CEACAM19, CEACAM20, CEACAM21, CEACAM3, CEACAM4, CEACAM5, CEACAM6, CEACAM7, CEACAM8, CEBPB, CECR9, CEL, CELA1, CELA3A, CELA3B, CELSR1, CELSR2, CELSR3, CEMIP, CEMIP2, CEPT1, CER1, CERCAM, CERS2, CERS4, CERS5, CERS6, CES1, CES1P1, CES2, CES3, CES4A, CES5A, CETP, CFAP95, CFB, CFC1, CFC1B, CFH, CFHR1
CFHR2, CFHR3, CFHR4, CFHR5, CFI, CFP, CFTR, CGA, CGB1, CGB2, CGB7, CGB8, CH25H, CHAD, CHADL, CHGA, CHGB, CHI3L1, CHI3L2, CHIT1, CHL1, CHODL, CHPF, CHPF2, CHRD, CHRDL1, CHRDL2, CHRM1, CHRM2, CHRM3, CHRM4, CHRM5, CHRNA1, CHRNA10, CHRNA2, CHRNA3, CHRNA4, CHRNA5, CHRNA6, CHRNA7, CHRNA9, CHRNB1, CHRNB2, CHRNB3, CHRNB4, CHRND, CHRNE, CHRNG, CHST1, CHST10
CHST11, CHST12, CHST13, CHST14, CHST15, CHST2, CHST3, CHST4, CHST5, CHST6, CHST7, CHST8, CHST9, CHSY1, CHSY3, CILP, CILP2, CIROP, CLCA1, CLCA2, CLCA4, CLCF1, CLCN3, CLCN6, CLCNKB, CLDND1, CLEC10A, CLEC11A, CLEC12A, CLEC12B, CLEC14A, CLEC17A, CLEC18A, CLEC18B, CLEC18C, CLEC19A, CLEC1A, CLEC1B, CLEC2A, CLEC2B, CLEC2D, CLEC3B, CLEC4A, CLEC4C, CLEC4D, CLEC4E, CLEC4F, CLEC4G, CLEC4M, CLEC5A
CLEC6A, CLEC7A, CLEC9A, CLECL1P, CLMP, CLN3, CLN5, CLPTM1, CLPTM1L, CLRN1, CLRN2, CLRN3, CLSTN1, CLSTN2, CLSTN3, CLTRN, CLU, CLUL1, CMA1, CMKLR1, CMKLR2, CNDP1, CNGA1, CNGA3, CNMD, CNNM2, CNNM3, CNNM4, CNPY3, CNR1, CNR2, CNTFR, CNTN1, CNTN2, CNTN3, CNTN4, CNTN5, CNTN6, CNTNAP1, CNTNAP2, CNTNAP3, CNTNAP3B, CNTNAP4, CNTNAP5, COCH, COL11A1, COL11A2, COL12A1, COL14A1, COL15A1
COL16A1, COL17A1, COL18A1, COL1A1, COL1A2, COL20A1, COL21A1, COL22A1, COL24A1, COL25A1, COL26A1, COL27A1, COL2A1, COL3A1, COL4A1, COL4A2, COL4A3, COL4A4, COL4A5, COL4A6, COL5A2, COL5A3, COL6A1, COL6A2, COL6A3, COL6A5, COL6A6, COL7A1, COL9A1, COL9A2, COL9A3, COLEC10, COLEC12, COLGALT1, COLGALT2, COMP, CORIN, CP, CPA4, CPA6, CPAMD8, CPB2, CPD, CPE, CPED1, CPM, CPN1, CPN2, CPNE9, CPO
CPQ, CPS1, CPVL, CPXM1, CPXM2, CPZ, CR1, CR1L, CR2, CRB1, CRB2, CRB3, CREB3, CREB3L1, CREB3L2, CREB3L3, CREB3L4, CREG1, CREG2, CRELD1, CRELD2, CRHBP, CRHR1, CRHR2, CRIM1, CRIPTO, CRIPTO3, CRISP1, CRISP3, CRISPLD2, CRLF1, CRLF2, CRTAC1, CRTAM, CRTAP, CRYAA, CRYAB, CSF1, CSF1R, CSF2, CSF2RA, CSF2RB, CSF3, CSF3R, CSGALNACT1, CSGALNACT2, CSMD1, CSMD2, CSMD3, CSN3
CSPG4, CSPG5, CST11, CST3, CST6, CST7, CST8, CST9L, CST9LP1, CSTL1, CT83, CTBS, CTHRC1, CTLA4, CTNNB1, CTNND2, CTNS, CTRC, CTRL, CTSA, CTSB, CTSC, CTSD, CTSE, CTSF, CTSG, CTSH, CTSK, CTSL, CTSO, CTSS, CTSV, CTSW, CTSZ, CUBN, CUTA, CUZD1, CWC27, CWH43, CX3CL1, CXADR, CXCL16, CXCR1, CXCR2, CXCR3, CXCR4, CXCR5, CXCR6, CXorf66, CYB561A3
CYBB, CYP1A1, CYP1A2, CYP2D7, CYP2W1, CYSLTR1, CYSLTR2, DAG1, DAGLA, DAND5, DBH, DCBLD1, DCBLD2, DCC, DCD, DCHS1, DCHS2, DCN, DCST1, DCST2, DCT, DDR1, DDR2, DEFA5, DEFB109D, DGCR2, DHRS4L2, DIPK2B, DISP1, DISP2, DISP3, DKK1, DKK2, DKK3, DKKL1, DLK1, DLK2, DLL1, DLL4, DMBT1, DMKN, DMP1, DNAH10, DNAH14, DNAJB11, DNAJC10, DNAJC16, DNASE1, DNASE1L1, DNASE2
DNASE2B, DNER, DNM1L, DPAGT1, DPEP1, DPEP2, DPEP3, DPP10, DPP4, DPP6, DPP7, DPY19L2P2, DPY19L3, DRAXIN, DRD1, DRD2, DRD3, DRD4, DRD5, DSC1, DSC2, DSC3, DSCAM, DSCAML1, DSE, DSEL, DSG1, DSG2, DSG3, DSG4, DSPP, DUOX1, DUOX2, DUOXA1, DUOXA2, EBI3, ECE1, ECE2, ECEL1, ECM1, ECM2, ECSCR, EDA, EDA2R, EDAR, EDDM13, EDEM1, EDEM2, EDEM3, EDIL3
EDNRA, EDNRB, EEF1AKMT4-ECE2, EFEMP1, EFEMP2, EFNA1, EFNA2, EFNA3, EFNA4, EFNA5, EFNB1, EFNB2, EFNB3, EGF, EGFL6, EGFL8, EGFLAM, EGFR, EIF2AK3, ELANE, ELAPOR1, ELAPOR2, ELFN1, ELFN2, ELK1, ELOVL3, ELOVL4, ELOVL6, ELSPBP1, EMB, EMC1, EMC10, EMCN, EMID1, EMILIN1, EMILIN2, EMILIN3, EMP1, EMP2, EMP3, EMSY, ENAM, ENG, ENOX2, ENPEP, ENPP1, ENPP2, ENPP3, ENPP4, ENPP5
ENPP6, ENPP7, ENTPD1, ENTPD2, ENTPD3, ENTPD4, ENTPD5, ENTPD6, ENTPD7, ENTPD8, ENTREP3, EOGT, EPB41, EPCAM, EPCIP, EPDR1, EPGN, EPHA1, EPHA10, EPHA2, EPHA3, EPHA4, EPHA5, EPHA6, EPHA7, EPHA8, EPHB1, EPHB2, EPHB3, EPHB4, EPHB6, EPO, EPOR, EPX, EPYC, EQTN, ERAP1, ERAP2, ERBB2, ERBB3, ERBB4, EREG, ERFE, ERGIC1, ERGIC3, ERLEC1, ERLIN1, ERLIN2, ERMAP, ERMP1
ERN1, ERO1A, ERO1B, ERP27, ERV3-1, ERVFC1, ERVFRD-1, ERVK-19, ERVK-21, ERVK-25, ERVK-6, ERVK-8, ERVK-9, ERVMER34-1, ERVPABLB-1, ERVV-1, ERVV-2, ERVW-1, ESAM, ESM1, ESR1, EVA1C, EVC2, EVI2A, EVI2B, EXOC3-AS1, EXT1, EXT2, EXTL1, EXTL2, EXTL3, EYS, EZH2, F10, F11, F11R, F12, F13A1, F13B, F2, F2R, F2RL1, F2RL2, F2RL3, F3, F5, F7, F8, F9, FADD
FAIM2, FAM168B, FAM171A1, FAM171A2, FAM171B, FAM174A, FAM174B, FAM174C, FAM187A, FAM187B, FAM20A, FAM20B, FAM20C, FAM234A, FAM3B, FAM3D, FAP, FAS, FASLG, FAT1, FAT2, FAT3, FAT4, FBLN1, FBLN2, FBLN5, FBLN7, FBN1, FBN2, FBN3, FCAMR, FCAR, FCER1A, FCER2, FCGBP, FCGR1A, FCGR1BP, FCGR2A, FCGR2B, FCGR2C, FCGR3A, FCGR3B, FCGRT, FCN1, FCN2, FCN3, FCRL1, FCRL2, FCRL3, FCRL4
FCRL5, FCRL6, FCRLB, FDCSP, FETUB, FFAR1, FFAR2, FFAR3, FFAR4, FGA, FGB, FGF10, FGF16, FGF17, FGF18, FGF23, FGF3, FGF5, FGF6, FGF7, FGF8, FGF9, FGFBP1, FGFR1, FGFR2, FGFR3, FGFR4, FGFRL1, FGG, FGL2, FIBCD1, FIBIN, FICD, FJX1, FKBP10, FKBP14, FKBP7, FKBP9, FKRP, FKTN, FLRT1, FLRT2, FLRT3, FLT1, FLT3, FLT3LG, FLT4, FLVCR1, FMOD, FN1
FNDC1, FNDC10, FNDC4, FNDC5, FNDC7, FNIP1, FOLH1, FOLH1B, FOLR1, FOLR2, FOLR3, FOXRED2, FPR1, FPR2, FPR3, FRAS1, FREM1, FREM2, FREM3, FRRS1, FRZB, FSHB, FSHR, FST, FSTL1, FSTL3, FSTL4, FSTL5, FUCA1, FUCA2, FURIN, FUT1, FUT10, FUT11, FUT2, FUT3, FUT4, FUT5, FUT6, FUT7, FUT9, FXYD5, FXYD7, FZD1, FZD10, FZD2, FZD3, FZD4, FZD5, FZD6
FZD7, FZD8, FZD9, G6PC1, G6PC2, GAA, GABBR1, GABBR2, GABRA1, GABRA2, GABRA3, GABRA4, GABRA5, GABRA6, GABRB1, GABRB2, GABRB3, GABRD, GABRE, GABRG1, GABRG2, GABRG3, GABRP, GABRQ, GABRR1, GABRR2, GABRR3, GAL3ST1, GAL3ST2, GAL3ST3, GAL3ST4, GALC, GALNS, GALNT1, GALNT10, GALNT11, GALNT13, GALNT15, GALNT17, GALNT18, GALNT2, GALNT3, GALNT4, GALNT5, GALNT6, GALNT8, GALNT9, GALNTL5, GALNTL6, GALR1
GALR2, GALR3, GANAB, GAPDH, GAS1, GAS6, GASK1A, GASK1B, GATD1, GBA1, GBGT1, GBP5, GC, GCGR, GCNT1, GCNT2, GCNT3, GCNT4, GCNT7, GDE1, GDF1, GDF10, GDF11, GDF15, GDF2, GDF3, GDF5, GDF6, GDF7, GDF9, GDNF, GDPD2, GDPD4, GDPD5, GFRA1, GFRA2, GFRA3, GFRA4, GFRAL, GFY, GGCX, GGH, GGT1, GGT2P, GGT3P, GGT5, GGT6, GGT7, GH2, GHDC
GHR, GHRHR, GHSR, GINM1, GIPR, GLA, GLB1, GLB1L, GLCE, GLDN, GLG1, GLIPR1L1, GLMP, GLP1R, GLP2R, GLRA1, GLRA2, GLRA3, GLRB, GLT6D1, GLT8D1, GLT8D2, GLTPD2, GM2A, GML, GNAS, GNPTAB, GNPTG, GNRHR, GNS, GOLGA4, GOLIM4, GOLM1, GP1BA, GP1BB, GP2, GP5, GP6, GP9, GPA33, GPAA1, GPAT4, GPBAR1, GPC1, GPC2, GPC3, GPC4, GPC5, GPC6, GPER1
GPHA2, GPHB5, GPIHBP1, GPLD1, GPM6A, GPM6B, GPNMB, GPR101, GPR107, GPR108, GPR12, GPR132, GPR137, GPR137B, GPR137C, GPR139, GPR141, GPR143, GPR146, GPR148, GPR149, GPR151, GPR155, GPR156, GPR158, GPR15LG, GPR160, GPR161, GPR162, GPR17, GPR171, GPR173, GPR174, GPR176, GPR179, GPR18, GPR180, GPR182, GPR19, GPR20, GPR21, GPR22, GPR27, GPR3, GPR31, GPR32, GPR32P1, GPR33, GPR34, GPR35
GPR37, GPR37L1, GPR39, GPR4, GPR42, GPR45, GPR52, GPR55, GPR6, GPR61, GPR62, GPR63, GPR65, GPR68, GPR75, GPR82, GPR83, GPR84, GPR85, GPR87, GPR88, GPR89A, GPR89B, GPRC5A, GPRC5B, GPRC5C, GPRC6A, GREM1, GREM2, GRIA1, GRIA2, GRIA3, GRIA4, GRID1, GRID2, GRIK1, GRIK2, GRIK3, GRIK4, GRIK5, GRIN1, GRIN2A, GRIN2B, GRIN2C, GRIN2D, GRIN3A, GRIN3B, GRM1, GRM2, GRM3
GRM4, GRM5, GRM6, GRM7, GRM8, GRN, GRPR, GSDMD, GSG1L2, GUCY2C, GUCY2D, GUSB, GXYLT1, GXYLT2, GYG1, GYG2, GYPA, GYPB, GYPC, GYPE, GZMA, GZMB, GZMH, GZMM, H2BC11, H2BC12, H2BC12L, H2BC13, H2BC14, H2BC15, H2BC17, H2BC18, H2BC21, H2BC26, H2BC3, H2BC5, H2BC7, H2BC9, H2BK1, H6PD, HABP2, HACD1, HACD2, HAPLN1, HAPLN4, HAS2, HAS3, HAVCR1, HAVCR2, HBA2
HBB, HBEGF, HCAR1, HCFC1, HCG22, HCN1, HCN2, HCN3, HCN4, HCRTR1, HCRTR2, HCST, HEG1, HEPACAM, HEPACAM2, HEPH, HEPHL1, HERVK, HEXA, HEXB, HFE, HGF, HGFAC, HGSNAT, HHIP, HHIPL1, HHIPL2, HHLA1, HHLA2, HIDE1, HIF1A, HJV, HLA-A, HLA-B, HLA-C, HLA-DMA, HLA-DMB, HLA-DOA, HLA-DOB, HLA-DPA1, HLA-DPB1, HLA-DQA1, HLA-DQA2, HLA-DQB1, HLA-DQB2, HLA-DRA, HLA-DRB1, HLA-DRB3, HLA-DRB4, HLA-DRB5
HLA-E, HLA-F, HLA-G, HLA-H, HM13, HMCN1, HMCN2, HMGCR, HMMR, HMSD, HNRNPK, HP, HPN, HPSE, HPSE2, HPX, HRAS, HRG, HRH1, HRH2, HRH3, HRH4, HS2ST1, HS3ST1, HS3ST2, HS3ST3A1, HS3ST3B1, HS3ST4, HS3ST5, HS3ST6, HS6ST1, HS6ST2, HS6ST3, HSD11B1, HSD17B6, HSD17B7, HSP90AB1, HSP90B1, HSPG2, HTR1A, HTR1B, HTR1D, HTR1E, HTR1F, HTR2A, HTR2B, HTR2C, HTR3A, HTR3B, HTR3D
HTR3E, HTR4, HTR5A, HTR7, HYAL1, HYAL2, HYAL3, HYAL4, HYOU1, IBSP, ICAM1, ICAM2, ICAM3, ICAM4, ICAM5, ICOS, ICOSLG, IDS, IDUA, IER3, IFI30, IFNA14, IFNA2, IFNAR1, IFNAR2, IFNB1, IFNE, IFNG, IFNGR1, IFNGR2, IFNL1, IFNLR1, IFNW1, IGDCC3, IGDCC4, IGF1R, IGF2, IGF2R, IGFALS, IGFBP2, IGFBP3, IGFBP4, IGFBP5, IGFBP6, IGFBP7, IGFBPL1, IGFL1, IGFL4, IGHA1, IGHA2
IGHD, IGHE, IGHG1, IGHG2, IGHG3, IGHG4, IGHM, IGHV1-38-4, IGHV1-8, IGHV3-16, IGHV3-35, IGHV4-34, IGHV7-81, IGKV5-2, IGLON5, IGLV3-22, IGLV3-32, IGSF1, IGSF10, IGSF11, IGSF21, IGSF23, IGSF3, IGSF5, IGSF8, IGSF9, IGSF9B, IHH, IKBIP, IL10, IL10RA, IL10RB, IL11RA, IL12A, IL12B, IL12RB1, IL12RB2, IL13, IL13RA1, IL13RA2, IL15, IL15RA, IL17A, IL17B, IL17D, IL17F, IL17RA, IL17RB, IL17RC, IL17RD
IL17RE, IL18BP, IL18R1, IL18RAP, IL19, IL1A, IL1R1, IL1R2, IL1RAP, IL1RAPL1, IL1RAPL2, IL1RL1, IL1RL2, IL1RN, IL2, IL20RA, IL20RB, IL21, IL21R, IL22, IL22RA1, IL22RA2, IL23R, IL24, IL25, IL27, IL27RA, IL2RA, IL2RB, IL2RG, IL3, IL31, IL31RA, IL34, IL3RA, IL4, IL4I1, IL4R, IL5, IL5RA, IL6, IL6R, IL6ST, IL7, IL7R, IL9, IL9R, IMPG1, IMPG2, INA
INHA, INHBA, INHBB, INHBC, INHBE, INSR, INSRR, ISLR, ISLR2, ISM1, ISM2, ITFG1, ITGA1, ITGA10, ITGA11, ITGA2, ITGA2B, ITGA3, ITGA4, ITGA5, ITGA6, ITGA7, ITGA8, ITGA9, ITGAD, ITGAE, ITGAL, ITGAM, ITGAV, ITGAX, ITGB1, ITGB2, ITGB3, ITGB4, ITGB5, ITGB6, ITGB7, ITGB8, ITGBL1, ITIH1, ITIH2, ITIH3, ITIH4, ITIH5, ITIH6, ITLN1, ITM2A, ITM2B, ITM2C, ITPR1
ITPRIP, IZUMO1, IZUMO1R, IZUMO2, IZUMO3, IZUMO4, JAG1, JAG2, JAM2, JAM3, JAML, JCHAIN, JKAMP, JMJD8, JUP, KAZALD1, KCNA1, KCNA10, KCNA2, KCNA3, KCNA4, KCNA7, KCNB2, KCNC1, KCNC2, KCNC3, KCNC4, KCND1, KCNE1, KCNE2, KCNE3, KCNE4, KCNE5, KCNH1, KCNH2, KCNH3, KCNH4, KCNH5, KCNH6, KCNH7, KCNH8, KCNJ1, KCNJ3, KCNJ5-AS1, KCNK1, KCNK10, KCNK12, KCNK13, KCNK17, KCNK18
KCNK2, KCNK3, KCNK4, KCNK5, KCNK6, KCNK7, KCNK9, KCNMB1, KCNMB2, KCNMB3, KCNMB4, KCNQ1, KCNT1, KCNT2, KCNV2, KCP, KCT2, KDR, KEL, KERA, KIAA0319, KIAA0319L, KIAA1217, KIAA2013, KIF18A, KIR2DL1, KIR2DL2, KIR2DL3, KIR2DL4, KIR2DL5A, KIR2DL5B, KIR2DS1, KIR2DS2, KIR2DS3, KIR2DS4, KIR2DS5, KIR3DL1, KIR3DL2, KIR3DL3, KIR3DS1, KIR3DX1, KIRREL1, KIRREL2, KIRREL3, KISS1R, KIT, KITLG, KL, KLB, KLHDC7A
KLK1, KLK10, KLK11, KLK12, KLK13, KLK15, KLK2, KLK3, KLK4, KLK5, KLK6, KLK7, KLK8, KLK9, KLKB1, KLRB1, KLRC1, KLRC2, KLRC3, KLRD1, KLRF1, KLRF2, KLRG1, KLRK1, KMO, KMT2E, KNG1, KRAS, KREMEN1, KREMEN2, KRT13, KRT18, KRT7, KRT8, KTN1, L1CAM, LACRT, LAG3, LAIR1, LALBA, LAMA1, LAMA2, LAMA3, LAMA4, LAMA5, LAMB1, LAMB2, LAMB3, LAMB4, LAMC1
LAMC2, LAMC3, LAMP1, LAMP2, LAMP3, LAMP5, LARGE1, LARGE2, LAYN, LBP, LCAT, LCN10, LCN2, LCN8, LCN9, LCT, LCTL, LDLR, LDLRAD2, LDLRAD3, LEFTY1, LEFTY2, LEG1, LEPR, LFNG, LGALS3BP, LGI1, LGI2, LGI3, LGI4, LGMN, LGR4, LGR5, LGR6, LHB, LHCGR, LHFPL1, LIF, LIFR, LILRA1, LILRA2, LILRA3, LILRA4, LILRA5, LILRA6, LILRB1, LILRB2, LILRB3, LILRB5, LIM2
LINC00305, LINC00477, LINGO1, LINGO2, LINGO3, LINGO4, LIPA, LIPC, LIPF, LIPG, LIPH, LIPI, LIPK, LIPM, LIPN, LMAN1L, LMAN2, LMAN2L, LMBRD1, LMBRD2, LMF2, LMNA, LMNB1, LMNB2, LMTK3, LNPEP, LOX, LOXL2, LOXL3, LOXL4, LPA, LPAL2, LPAR1, LPAR2, LPAR3, LPAR4, LPAR5, LPAR6, LPCAT4, LPL, LPO, LRCOL1, LRFN1, LRFN2, LRFN3, LRFN4, LRFN5, LRG1, LRIG1, LRIG2
LRIG3, LRIT1, LRIT2, LRIT3, LRP1, LRP10, LRP11, LRP12, LRP1B, LRP2, LRP3, LRP4, LRP5, LRP6, LRP8, LRPAP1, LRRC15, LRRC19, LRRC24, LRRC25, LRRC26, LRRC32, LRRC37A, LRRC37A2, LRRC37A3, LRRC37B, LRRC3B, LRRC3C, LRRC4, LRRC4B, LRRC52, LRRC66, LRRC70, LRRC8A, LRRC8B, LRRC8C, LRRC8E, LRRN1, LRRN2, LRRN3, LRRN4, LRRN4CL, LRRTM1, LRRTM2, LRRTM3, LRRTM4, LRTM1, LRTM2, LSAMP, LTA
LTB, LTB4R, LTB4R2, LTBP1, LTBP2, LTBP3, LTBP4, LTBR, LTF, LTK, LUM, LUZP2, LVRN, LY6D, LY6E, LY6G5B, LY6G5C, LY6G6C, LY6G6D, LY6G6F, LY6H, LY6K, LY6L, LY6S, LY75, LY86, LY9, LY96, LYNX1, LYPD1, LYPD2, LYPD3, LYPD4, LYPD5, LYPD6, LYPD6B, LYPD8, LYSMD3, LYSMD4, LYVE1, LYZL1, LYZL2, M6PR, MACO1, MADCAM1, MAG, MAGT1, MAL2, MALRD1, MAMDC2
MAMDC4, MAN1A1, MAN1A2, MAN1C1, MAN2A1, MAN2A2, MAN2B1, MAN2B2, MANBA, MANF, MANSC1, MANSC4, MAPT, MARCO, MARCOL, MAS1, MAS1L, MASP1, MATN1, MATN2, MATN4, MBOAT7, MBTPS1, MBTPS2, MC1R, MC2R, MC3R, MC4R, MC5R, MCAM, MCEMP1, MCHR1, MCHR2, MCM3, MCM6, MCM7, MCOLN1, MCOLN3, MDGA1, MDGA2, MDH2, MEGF10, MEGF11, MEGF6, MEGF8, MEGF9, MELTF, MEP1A, MEP1B, MEPE
MERTK, MESD, MEST, MET, METAP2, METTL9, MFAP2, MFAP3, MFAP3L, MFAP4, MFAP5, MFGE8, MFNG, MFRP, MFSD11, MFSD14A, MFSD14B, MFSD2A, MFSD4A, MFSD8, MGAM, MGAM2, MGAT2, MGAT3, MGAT4A, MGAT4B, MGAT4C, MGAT4D, MGAT5, MGAT5B, MIA2, MIA3, MICA, MICB, MILR1, MINAR2, MINPP1, MLEC, MLNR, MME, MMEL1, MMP1, MMP12, MMP13, MMP15, MMP16, MMP17, MMP19, MMP2, MMP21

Category: Glycoprotein (part 1 of 2)